Biosynthesis of violacein in Chromobacterium violaceum

Organism: Chromobacterium violaceum (NCBI taxon 536)
Biosynthetic class: other ('Alkaloid')
Locus: AF172851.1. Evidence linking the locus to the compound: Knock-out studies
Annotation: completeness complete, quality questionable.

Compounds
- violacein: bioactivity: antibacterial, antitumor, cytotoxic, signalling; database ids chemspider:8103672

Genes, in cluster order
- AAD51807.1: unknown
- vioA (AAD51808.1): tryptophan 2-monooxygenase. role: scaffold biosynthesis (shown by knock-out)
- vioB (AAD51809.1): polyketide synthase-like. role: scaffold biosynthesis (shown by knock-out); domains indsynth
- vioC (AAD51810.1): monooxygebase. role: tailoring (shown by knock-out); domains Pyr_redox_2
- vioD (AAD51811.1): hydroxylase. role: tailoring (shown by knock-out)

References: PMID 21779844, PMID 21253897, PMID 20490411, PMID 19962399, PMID 18949702, PMID 18177311, PMID 17925955, PMID 17176066, PMID 17011197, PMID 16874749, PMID 15100990, PMID 11596879, PMID 11418029, PMID 11075927, PMID 10803951